MNXR206223: reaction in the MetaNetX namespace

Reaction: R total 2 position + 2-Stearoylglycerophosphocholine = Phosphatidylcholine + H2O
Not balanced or not checked.
Compounds:
- R total 2 position (MNXM1563867; vmhM:Rtotal2), CO2*, charge -1, SMILES [*]C(=O)[O-]
- 2-Stearoylglycerophosphocholine (MNXM1582928; vmhM:pchol2ste_hs)
- Phosphatidylcholine (MNXM1564056; vmhM:pchol_hs), C10H18NO8P*2, charge 0, SMILES [*]C(=O)OCC(COP(=O)([O-])OCC[N+](C)(C)C)OC([*])=O
- H2O (WATER; mnx:WATER), H2O, charge 0, SMILES [H]O[H]

The same reaction in each source database:
- VMH PCHOL2STE_HSPLA2: Water + Phosphatidylcholine => h + R total 2 position + 2-Stearoylglycerophosphocholine
